Myod1: innate immunity interactions
Curated in InnateDB. Organism: Mus musculus.

- Myod1 physically associates with Rbm24 gene (physical association; Rbm24 DNA). chromatin immunoprecipitation assay, embryo, PMID 25217815